Methanogenesis from dimethylamine in Methanosarcina barkeri (strain Fusaro / DSM 804)

Class: One-carbon metabolism

Member: Dimethylamine methyltransferase MtbB1, gene mtbB1 (Mbar_A1506), UniProt P0C0W5, EC 2.1.1.249
  Co(I)-[dimethylamine-specific corrinoid protein] + dimethylamine + H(+) = methyl-Co(III)-[dimethylamine-specific corrinoid protein] + methylamine [RHEA:41175] PMID:9654067
Member: Dimethylamine methyltransferase MtbB2, gene mtbB2 (Mbar_A3605), UniProt P0C0W6, EC 2.1.1.249
  Co(I)-[dimethylamine-specific corrinoid protein] + dimethylamine + H(+) = methyl-Co(III)-[dimethylamine-specific corrinoid protein] + methylamine [RHEA:41175] PMID:9654067
  Function: Catalyzes the transfer of a methyl group from dimethylamine to the corrinoid cofactor of MtbC.
